Caption: Hypothesized biosynthetic pathway for oleanane aglycones from genus Caulophyllum. A series of step-by-step actions from 2,3-oxidosqualene to β-amyrin, erythrodiol, oleanolic acid, and other aglycones are assumed.
Paper: Genus Caulophyllum: An Overview of Chemistry and Bioactivity. Yong-Gang Xia, et al. Evid Based Complement Alternat Med. 2014;2014:684508. PMC4024411, S2
Pathway figure: Hypothesized biosynthetic pathway for oleanane aglycones from genus Caulophyllum
